KCND3 (Homo sapiens): relations recorded in Comparative Toxicogenomics Database
Gene-to-gene relations here were derived automatically, often by joining two papers through a shared chemical. They need not mean that one gene acts on the other.

KCND3 is affected by 2,2',5,5'-tetrachlorobiphenyl [PMID 36804509]; Aflatoxin B2 alpha [PMID 30157460]; CGP 52608 [PMID 28238834]; O-methyleugenol [PMID 32234424]; S-(1,2-dichlorovinyl)-L-cysteine [PMID 35811015]; Verapamil [PMID 11181069]; aflatoxin B1 [PMID 27153756, 30157460, 32234424]; aristolochic acid A [PMID 33212167]; benzo[a]pyrene [PMID 22316170, 27901495, 32234424]; benzo[e]pyrene [PMID 30157460]; bisphenol A [PMID 31601247]; cadmium dichloride [PMID 11181069]; calcitriol [PMID 21592394]; chelerythrine [PMID 11709419]; clothianidin [PMID 31626844]; diallyl trisulfide; doxorubicin [PMID 29803840]; fluoxetine [PMID 35550413]; lipopolysaccharide [PMID 35811015]; methapyrilene [PMID 30157460]; mono(2-ethylhexyl) phthalate [PMID 36695872]; paracetamol [PMID 21420995]; phenylephrine [PMID 11709419]; phorbol 13-acetate 12-myristate [PMID 11709419]; raloxifene hydrochloride [PMID 25231973].
KCND3 is affected by testosterone [PMID 21592394]; valproic acid [PMID 23179753, 27188386]; vorinostat [PMID 27188386].
KCND3 is in a complex with RORA.